abscisic acid glucosyltransferase (UGT75B1, UniProt Q9LR44)

Organism: Arabidopsis thaliana
EC: 2.4.1.263

Function:
Abscisic acid glucosyltransferase is an enzyme in the cytosol that catalyzes a reaction in abscisic acid glucose ester metabolism whereby abscisic acid becomes abscisic acid glucose ester. In Arabidopsis thaliana, there appears to be several different genes encoding this protein.

Reactions catalysed:
Uridine diphosphate glucose + (S)-Abscisic acid => Uridine 5'-diphosphate + abscisic acid glucose ester